Reaction catalysed:
- Preferential cleavage at the carboxyl of hydrophobic amino acids, but fails to cleave 15-Leu-|-Tyr-16, 16-Tyr-|-Leu-17 and 24-Phe-|-Phe-25 of insulin B chain. Activates trypsinogen, and degrades keratin

Swiss-Prot proteins (25 in 6 organisms):
- Candida albicans (Yeast): SAP1 (P0CY26), SAP2 (P0CS83), SAP3 (P0CY28), SAP6 (P43095), SAP7 (P43096), SAP8 (O42778), SAP9 (O42779)
- Candida albicans (strain SC5314 / ATCC MYA-2876) (Yeast): SAP10 (Q5A651), SAP1 (P0CY27), SAP2 (P0DJ06), SAP3 (P0CY29), SAP4 (Q5A8N2), SAP5 (P43094), SAP6 (Q5AC08), SAP7 (Q59VH7), SAP8 (Q5AEM6), SAP9 (Q59SU1)
- Candida albicans (strain WO-1) (Yeast): SAP1 (C4YSF6), SAP2 (C4YMJ3), SAP3 (C4YNQ5), SAP4 (P43093)
- Candida tropicalis (Yeast): SAPT1 (Q00663)
- Lodderomyces parapsilosis (Yeast) (Candida parapsilosis): SAPP1 (P32951), SAPP2 (P32950)
- Verticillium dahliae (strain VdLs.17 / ATCC MYA-4575 / FGSC 10137) (Verticillium wilt): SCP3 (G2X1W7)

This is EC 3.4.23.24, candidapepsin.
Other names: Candida albicans aspartic proteinase
Class: Hydrolases (EC 3.-.-.-) > Acting on peptide bonds (peptidases) (EC 3.4.-.-) > Aspartic endopeptidases (EC 3.4.23.-)
Comments:
- This endopeptidase from the imperfect yeast Candida albicans is inhibited by pepstatin, but not by methyl 2-diazoacetamido-hexanoate or 1,2-epoxy-3-(p-nitrophenoxy)propane.
- Belongs to peptidase family A1.
- Formerly EC 3.4.4.17 and EC 3.4.23.6.
